MNXR146868: protein-serine/threonine phosphatase

Reaction: Phosphoprotein (MNXM3278) + H2O (WATER) = tripeptide (MNXM733318) + phosphate (MNXM9)
Not balanced or not checked.
Compounds:
- Phosphoprotein (MNXM3278; keggC:C00562)
- H2O (WATER; mnx:WATER), H2O, charge 0, SMILES [H]O[H]
- tripeptide (MNXM733318; chebi:47923), C6H8N3O4*3, charge 0, SMILES [*]C(N)C(=O)NC([*])C(=O)NC([*])C(=O)O
- phosphate (MNXM9; chebi:43474), HO4P, charge -2, SMILES [H]OP(=O)([O-])[O-]
EC numbers: 3.1.3; 3.1.3.16 (protein-serine/threonine phosphatase)

The same reaction in each source database:
- SABIO-RK 250: H2O + Phosphoprotein = Phosphate + Protein
